calcium propionate
Rattus norvegicus, Comparative Toxicogenomics Database, MeSH C514136

Calcium propionate results in increased expression of mRNA:
- Nfkb1, Tlr2, Tlr4, Tnf (PMID 37045926)

Calcium propionate results in decreased expression of protein:
- Alpl, Cat, Sod1 (PMID 37045926)

Calcium propionate results in increased expression of protein:
- Got1, Gpt (PMID 37045926)

Interactions in context:
- [Food Preservatives results in increased abundance of calcium propionate] which results in increased expression of IFNG mRNA (PMID 32179172)
- [Food Preservatives results in increased abundance of calcium propionate] which results in increased expression of IL10 mRNA (PMID 32179172)
- [Food Preservatives results in increased abundance of calcium propionate] which results in increased expression of IL1B mRNA (PMID 32179172)
- [Food Preservatives results in increased abundance of calcium propionate] which results in increased expression of IL6 mRNA (PMID 32179172)
- [Food Preservatives results in increased abundance of calcium propionate] which results in increased expression of TNF mRNA (PMID 32179172)

Effects on cell and tissue processes:
- calcium propionate results in increased negative regulation of glutathione biosynthetic process, in Liver (PMID 37045926)
- [Food Preservatives results in increased abundance of calcium propionate] which results in increased negative regulation of humoral immune response mediated by circulating immunoglobulin, in Serum (PMID 32179172)
- [Food Preservatives results in increased abundance of calcium propionate] which results in increased negative regulation of innate immune response, in Serum (PMID 32179172)
- [Food Preservatives results in increased abundance of calcium propionate] which results in increased negative regulation of lysozyme activity, in Serum (PMID 32179172)
- [Food Preservatives results in increased abundance of calcium propionate] which results in increased negative regulation of phagocytosis, in Serum, Neutrophils (PMID 32179172)
- calcium propionate results in increased positive regulation of inflammatory response, in Liver, Portal System (PMID 37045926)
- [[Food Preservatives results in increased abundance of calcium propionate] which results in increased positive regulation of interleukin-4 production] which results in increased secretion of IL4 protein, in Serum (PMID 32179172)
- calcium propionate results in increased positive regulation of lipid catabolic process, in Kidney (PMID 37045926)
- calcium propionate results in increased positive regulation of monocyte extravasation, in Liver, Portal System (PMID 37045926)
